Purine nucleotide biosynthesis in Photorhabdus laumondii subsp. laumondii (strain DSM 15139 / CIP 105565 / TT01) (Photorhabdus luminescens subsp. laumondii)

Class: Purine metabolism

Regulator: HTH-type transcriptional repressor PurR, gene purR (plu2605), UniProt Q7N3V8
  Function: Is the main repressor of the genes involved in the de novo synthesis of purine nucleotides, regulating purB, purC, purEK, purF, purHD, purL, purMN and guaBA expression. PurR is allosterically activated to bind its cognate DNA by binding the purine corepressors, hypoxanthine or guanine, thereby effecting transcription repression.
